# Dsg2
Organism: Mus musculus
Protein name: Desmoglein-2

Receptors in cell-cell communication lists:
1. Dsc1 (Desmocollin-1): listed by ConnectomeDB2025, LIANA mouse consensus, NicheNet v1; inferred from the human pair; predicted; PMID 27298358
2. Dsc3 (Desmocollin-3): listed by CellChatDB v2, ConnectomeDB2025, LIANA mouse consensus; DESMOSOME signalling; cell-cell contact; inferred from the human pair; PMID 27298358
3. Dsc2 (Desmocollin-2): listed by ConnectomeDB2025, NicheNet v1; inferred from the human pair; predicted; PMID 27298358
4. Adrb2 (Beta-2 adrenergic receptor): listed by NicheNet v1; predicted
5. Bmpr1a (Bone morphogenetic protein receptor type-1A): listed by NicheNet v1; predicted
6. Cd44 (CD44 antigen): listed by NicheNet v1; predicted
7. Cxcr4 (C-X-C chemokine receptor type 4): listed by NicheNet v1; predicted
8. Dab2 (Disabled homolog 2): listed by NicheNet v1; predicted
9. Ddr2 (Discoidin domain-containing receptor 2): listed by NicheNet v1; predicted
10. Dlg1 (MAGUK scaffold protein DLG1): listed by NicheNet v1; predicted
11. Dsg2 (Desmoglein-2): listed by ConnectomeDB2025; PMID 21098030
12. Egfr (Epidermal growth factor receptor): listed by NicheNet v1; predicted
13. Epha2 (Ephrin type-A receptor 2): listed by NicheNet v1; predicted
14. Epha7 (Ephrin type-A receptor 7): listed by NicheNet v1; predicted
15. Ephb4 (Ephrin type-B receptor 4): listed by NicheNet v1; predicted
16. Fas (Tumor necrosis factor receptor superfamily member 6): listed by NicheNet v1; predicted
17. Fzd5 (Frizzled-5): listed by NicheNet v1; predicted
18. Fzd6 (Frizzled-6): listed by NicheNet v1; predicted
19. Insr (Insulin receptor): listed by NicheNet v1; predicted
20. Itpr1 (Inositol 1,4,5-trisphosphate-gated calcium channel ITPR1): listed by NicheNet v1; predicted
21. Itpr3 (Inositol 1,4,5-trisphosphate-gated calcium channel ITPR3): listed by NicheNet v1; predicted
22. Lifr (Leukemia inhibitory factor receptor): listed by NicheNet v1; predicted
23. Lrp10 (Low-density lipoprotein receptor-related protein 10): listed by NicheNet v1; predicted
24. Lrp2 (Low-density lipoprotein receptor-related protein 2): listed by NicheNet v1; predicted
25. Lrp6 (Low-density lipoprotein receptor-related protein 6): listed by NicheNet v1; predicted
26. Lrp8 (Low-density lipoprotein receptor-related protein 8): listed by NicheNet v1; predicted
27. Lsr (Lipolysis-stimulated lipoprotein receptor): listed by NicheNet v1; predicted
28. Pcdh7: listed by NicheNet v1; predicted
29. Pdgfra (Platelet-derived growth factor receptor alpha): listed by NicheNet v1; predicted
30. Ptk7 (Inactive tyrosine-protein kinase 7): listed by NicheNet v1; predicted
31. Ror1 (Inactive tyrosine-protein kinase transmembrane receptor ROR1): listed by NicheNet v1; predicted
32. Ror2 (Tyrosine-protein kinase transmembrane receptor ROR2): listed by NicheNet v1; predicted
33. Ryk (Inactive tyrosine-protein kinase RYK): listed by NicheNet v1; predicted
34. Sec63 (Translocation protein SEC63 homolog): listed by NicheNet v1; predicted
35. Unc5b (Netrin receptor UNC5B): listed by NicheNet v1; predicted
36. Unc5c (Netrin receptor UNC5C): listed by NicheNet v1; predicted
37. Xpr1 (Solute carrier family 53 member 1): listed by NicheNet v1; predicted